TAF1L (Homo sapiens): relations recorded in Comparative Toxicogenomics Database
Gene-to-gene relations here were derived automatically, often by joining two papers through a shared chemical. They need not mean that one gene acts on the other.

TAF1L is affected by Arsenic [PMID 25304211]; CGP 52608 [PMID 28238834]; Delta(9)-tetrahydrocannabinol [PMID 29691375]; bisphenol A [PMID 31601247]; clothianidin [PMID 31626844]; fulvestrant [PMID 31601247]; sodium arsenite [PMID 25879800]; thapsigargin [PMID 22378314]; tunicamycin [PMID 22378314].
TAF1L is in a complex with RORA.